RHEA:20409: riboflavin phosphotransferase

Enzyme classification: EC 2.7.1.42, riboflavin phosphotransferase
Equation: riboflavin + alpha-D-glucose 1-phosphate = FMN + D-glucose
Participants:
- riboflavin [riboflavin(1−)]: CHEBI:57986; formula C17H19N4O6, charge -1; SMILES Cc1cc2nc3c(=O)[n-]c(=O)nc-3n(C[C@H](O)[C@H](O)[C@H](O)CO)c2cc1C
- alpha-D-glucose 1-phosphate [α-D-glucose 1-phosphate(2−)]: CHEBI:58601; formula C6H11O9P, charge -2; SMILES O=P([O-])([O-])O[C@H]1O[C@H](CO)[C@@H](O)[C@H](O)[C@H]1O
- FMN [FMN(3−)]: CHEBI:58210; formula C17H18N4O9P, charge -3; SMILES Cc1cc2nc3c(=O)[n-]c(=O)nc-3n(C[C@H](O)[C@H](O)[C@H](O)COP(=O)([O-])[O-])c2cc1C
- D-glucose [D-glucopyranose]: CHEBI:4167; formula C6H12O6, charge 0; SMILES OC[C@H]1OC(O)[C@H](O)[C@@H](O)[C@@H]1O
Reaction SMILES (left to right): CC1=C(C)C=C2C(=C1)/N=C1C(=O)[N-]C(=O)\N=C/1N2C[C@H](O)[C@H](O)[C@H](O)CO.O=P([O-])([O-])O[C@H]1O[C@H](CO)[C@@H](O)[C@H](O)[C@H]1O>>CC1=C(C)C=C2C(=C1)/N=C1/C(=O)[N-]C(=O)N=C1N2C[C@H](O)[C@H](O)[C@H](O)COP(=O)([O-])[O-].OC[C@H]1OC(O)[C@H](O)[C@@H](O)[C@@H]1O
Status: approved, chemically balanced.
Gene Ontology function: GO:0050257 riboflavin phosphotransferase activity
Cross-references: MetaCyc RIBOFLAVIN-PHOSPHOTRANSFERASE-RXN; KEGG R00550
Comment: Published in: Katagiri, H., Yamada, H. and Imai, K. The transphosphorylation reactions catalyzed by glucose 1-phosphate phosphotransferases of Escherichia coli. I. Enzymic phosphorylation of riboflavine. J. Biochem. (Tokyo) 46 (1959) 1119–1126.
